SDH2, succinate dehydrogenase iron-sulfur protein subunit SDH2 (Saccharomyces cerevisiae S288c)

Lipid-related gene in the LIPID MAPS Proteome Database (LMP006932). Gene ID 850685. UniProt P21801.

Synonyms: ACN17
Alternate names: succinate dehydrogenase iron-sulfur protein subunit SDH2
EC Number: 1.3.5.1
Catalytic Activity: Succinate + a quinone = fumarate + a quinol.
Cofactor: Name=[2Fe-2S] cluster; Xref=ChEBI:CHEBI:49601; Evidence={ECO:0000250}; Note=Binds 1 [2Fe-2S] cluster. {ECO:0000250};
Cofactor: Name=[3Fe-4S] cluster; Xref=ChEBI:CHEBI:21137; Evidence={ECO:0000250}; Note=Binds 1 [3Fe-4S] cluster. {ECO:0000250};
Cofactor: Name=[4Fe-4S] cluster; Xref=ChEBI:CHEBI:49883; Evidence={ECO:0000250}; Note=Binds 1 [4Fe-4S] cluster. {ECO:0000250};
Function: Subunit of succinate dehydrogenase (SDH) that is involved in complex II of the mitochondrial electron transport chain and is responsible for transferring electrons from succinate to ubiquinone (coenzyme Q). SDH1 and SDH2 form the catalytic dimer. Electrons flow from succinate to the FAD bound to SDH1, and sequentially through the iron-sulfur clusters bound to SDH2 and enter the membrane dimer formed by SDH3 and SDH4.
Pathway: Carbohydrate metabolism; tricarboxylic acid cycle; fumarate from succinate (eukaryal route): step 1/1.
Similarity: Belongs to the succinate dehydrogenase/fumarate reductase iron-sulfur protein family. {ECO:0000305}.
Similarity: Contains 1 2Fe-2S ferredoxin-type domain. {ECO:0000255 PROSITE-ProRule:PRU00465}.
Similarity: Contains 1 4Fe-4S ferredoxin-type domain. {ECO:0000255 PROSITE-ProRule:PRU00711}.
Subcellular Location: Mitochondrion inner membrane; Peripheral membrane protein; Matrix side.
Subunit: Component of complex II composed of four subunits: a flavoprotein (FP), an iron-sulfur protein (IP), and a cytochrome b composed of a large and a small subunit. {ECO:0000250}.
KEGG pathways: Citrate cycle (TCA cycle)
BioCyc pathways: aerobic respiration (cytochrome c); Y-YEASTTCA cycle, aerobic respiration
GO function: 2 iron, 2 sulfur cluster binding (IEA); 3 iron, 4 sulfur cluster binding (IEA); 4 iron, 4 sulfur cluster binding (IEA); electron carrier activity (IEA); metal ion binding (IEA); succinate dehydrogenase (ubiquinone) activity (IDA)
GO process: cellular respiration (IMP); mitochondrial electron transport, succinate to ubiquinone (TAS); tricarboxylic acid cycle (IMP)
GO component: mitochondrial membrane (IDA); mitochondrial respiratory chain complex II (IDA)
Domains: 2Fe-2S ferredoxin, iron-sulphur binding site; 2Fe-2S ferredoxin-type domain; 4Fe-4S ferredoxin, iron-sulphur binding, conserved site; 4Fe-4S ferredoxin-type, iron-sulphur binding domain; Alpha-helical ferredoxin; Beta-grasp domain; Succinate dehydogenase/fumarate reductase N-terminal; Succinate dehydrogenase/fumarate reductase iron-sulphur protein